PdxR3 regulon
Mycobacterium sp. JLS, RegPrecise 3

Biological process: Pyridoxine/pyridoxal homeostasis
Regulator family: GntR/MocR
Regulator locus tag: Mjls_1835
Regulog: PdxR3 - Mycobacteriaceae
Regulator type: Transcription factor
Size: 1 genes in 1 operons
Method: comparative genomics reconstruction; positions are relative to the first gene's start codon

Regulated operons:
- COG2364. Site: GCAGCCAGTAT-(4)-CAACTGGCTAT-(7)-CAAGCCAGTCG at -215 (score 16). Genes: COG2364 (Mjls_1836): putative integral membrane protein.
